Emerging models for the role of Beta-arrestin in wingless (from Drosophila) and the oncogene int-1 (WNT) signalling
β-arrestins – scaffolds and signalling elements essential for WNT/Frizzled signalling pathways?. Gunnar Schulte, et al. Br J Pharmacol. 2010 Mar;159(5):1051-1058. PMC2839263, F2

Emerging models for the role of β-arrestin in wingless (from Drosophila) and the oncogene int-1 (WNT) signalling. WNT-induced and Fizzled (FZD)-mediated signalling through β-catenin-dependent and -independent pathway requires β-arrestin and its interaction with Dishevelled (DVL). (A) In non-canonical WNT/RAC-1 and WNT/RHO pathways, recruitment of WNT/FZD/DVL complexes to clathrin-coated pits is mediated through β-arrestin interaction with adaptin/clathrin. Receptor tyrosine kinase RYK (RYK) is necessary for internalization and translocation of the complex to early endosomes. Translocation decreases cell surface numbers of FZDs and could contribute to desensitization of WNT/FZD signalling. In addition, signalling endosomes could contribute to specificity and compartmentation. (B) In the WNT/β-catenin pathway, β-arrestin promotes WNT-induced phosphorylation of DVL and increases binding between axin and DVL. This probably happens in the context of the ‘signalosome’ derived from lipid rafts. It is not clear whether β-arrestin serves only as a scaffolding protein or whether β-arrestin-dependent endocytosis is required. (C) WNT-directed signalling through the atypical receptor tyrosine kinases of the ROR family, phosphatidylinositol-3'-kinase, the small GTPase CDC42, c-JUN N-terminal kinase, paraxial protocadherin (PAPC) and subsequent modulation of convergent extension appears to be β-arrestin independent. (C′) Indirect experimental evidence suggests that the WNT/RAS-related protein 1, RAS proximate (RAP1) pathway involving casein kinase 1ε (CK1ε) could be β-arrestin independent. PAR1, partitioning defective mutant in C. elegans; PKC, protein kinase C; LRP5/6, lipoprotein-related protein5/6; ROR2, receptor tyrosine kinase ROR2.

Candidate Homo sapiens genes, from OCR of the figure and alias matching: CTNNB1, RHOA, CDC42, LRP6, LRP5, ROR2, RYK
